Organism: Escherichia fergusonii (strain ATCC 35469 / DSM 13698 / CCUG 18766 / IAM 14443 / JCM 21226 / LMG 7866 / NBRC 102419 / NCTC 12128 / CDC 0568-73)

Member: Phospho-N-acetylmuramoyl-pentapeptide-transferase, gene mraY (EFER_0109), UniProt B7LWF0, EC 2.7.8.13
  UDP-N-acetyl-alpha-D-muramoyl-L-alanyl-gamma-D-glutamyl-meso-2,6-diaminopimeloyl-D-alanyl-D-alanine + di-trans,octa-cis-undecaprenyl phosphate = di-trans,octa-cis-undecaprenyl diphospho-N-acetyl-alpha-D-muramoyl-L-alanyl-D-glutamyl-meso-2,6-diaminopimeloyl-D-alanyl-D-alanine + UMP [RHEA:28386]
  Cofactors: Mg(2+)
  Location: Cell inner membrane; Multi-pass membrane protein
  Function: Catalyzes the initial step of the lipid cycle reactions in the biosynthesis of the cell wall peptidoglycan: transfers peptidoglycan precursor phospho-MurNAc-pentapeptide from UDP-MurNAc-pentapeptide onto the lipid carrier undecaprenyl phosphate, yielding undecaprenyl-pyrophosphoryl-MurNAc-pentapeptide, known as lipid I.
  Evidence for the pathway: by sequence model
Member: UDP-N-acetylglucosamine 1-carboxyvinyltransferase, gene murA (EFER_3166), UniProt B7LR56, EC 2.5.1.7
  phosphoenolpyruvate + UDP-N-acetyl-alpha-D-glucosamine = UDP-N-acetyl-3-O-(1-carboxyvinyl)-alpha-D-glucosamine + phosphate [RHEA:18681]
  Location: Cytoplasm
  Function: Cell wall formation. Adds enolpyruvyl to UDP-N-acetylglucosamine.
  Evidence for the pathway: by sequence model
Member: UDP-N-acetylmuramate--L-alanine ligase, gene murC (EFER_0113), UniProt B7LWF7, EC 6.3.2.8
  UDP-N-acetyl-alpha-D-muramate + L-alanine + ATP = UDP-N-acetyl-alpha-D-muramoyl-L-alanine + ADP + phosphate + H(+) [RHEA:23372]
  Location: Cytoplasm
  Evidence for the pathway: by sequence model
Member: UDP-N-acetylglucosamine--N-acetylmuramyl-(pentapeptide) pyrophosphoryl-undecaprenol N-acetylglucosamine transferase, gene murG (EFER_0112), UniProt B7LWF6, EC 2.4.1.227
  di-trans,octa-cis-undecaprenyl diphospho-N-acetyl-alpha-D-muramoyl-L-alanyl-D-glutamyl-meso-2,6-diaminopimeloyl-D-alanyl-D-alanine + UDP-N-acetyl-alpha-D-glucosamine = di-trans,octa-cis-undecaprenyl diphospho-[N-acetyl-alpha-D-glucosaminyl-(1->4)]-N-acetyl-alpha-D-muramoyl-L-alanyl-D-glutamyl-meso-2,6-diaminopimeloyl-D-alanyl-D-alanine + UDP + H(+) [RHEA:31227]
  Location: Cell inner membrane; Peripheral membrane protein; Cytoplasmic side
  Evidence for the pathway: by sequence model
Member: Glutamate racemase, gene murI (EFER_3792), UniProt B7LUM6, EC 5.1.1.3
  L-glutamate = D-glutamate [RHEA:12813]
  Function: Provides the (R)-glutamate required for cell wall biosynthesis.
  Evidence for the pathway: by sequence model

Pathway: peptidoglycan biosynthesis (cell wall biogenesis) in Escherichia fergusonii (strain ATCC 35469 / DSM 13698 / CCUG 18766 / IAM 14443 / JCM 21226 / LMG 7866 / NBRC 102419 / NCTC 12128 / CDC 0568-73).
